Equation: keto-D-fructose 6-phosphate + phosphate = acetyl phosphate + D-erythrose 4-phosphate + H2O
Left side:
- keto-D-fructose 6-phosphate [D-fructose 6-phosphate(2−)]: CHEBI:57579; formula C6H11O9P, charge -2; SMILES O=C(CO)[C@@H](O)[C@H](O)[C@H](O)COP(=O)([O-])[O-]
- phosphate [hydrogenphosphate]: CHEBI:43474; formula HO4P, charge -2; SMILES O=P([O-])([O-])O
Right side:
- acetyl phosphate [acetyl phosphate(2−)]: CHEBI:22191; formula C2H3O5P, charge -2; SMILES CC(=O)OP(=O)([O-])[O-]
- D-erythrose 4-phosphate [D-erythrose 4-phosphate(2−)]: CHEBI:16897; formula C4H7O7P, charge -2; SMILES O=C[C@H](O)[C@H](O)COP(=O)([O-])[O-]
- H2O [water]: CHEBI:15377; formula H2O, charge 0; SMILES O
Reaction SMILES (left to right): O=C(CO)[C@@H](O)[C@H](O)[C@H](O)COP(=O)([O-])[O-].O=P([O-])([O-])O>>CC(=O)OP(=O)([O-])[O-].[H]C(=O)[C@H](O)[C@H](O)COP(=O)([O-])[O-].[H]O[H]
Status: approved, chemically balanced.

Enzymes curated in Swiss-Prot (1 proteins, 1 organisms):
- Bifidobacterium animalis subsp. lactis (strain DSM 10140 / CCUG 37979 / JCM 10602 / LMG 18314 / NRRL B-41405 / UR1): xfp (Q9AEM9)

Literature: PMID:11292814

Enzyme classification: EC 4.1.2.22, fructose-6-phosphate phosphoketolase
Gene Ontology function: GO:0047905 fructose-6-phosphate phosphoketolase activity
Cross-references: MetaCyc FRUCTOSE-6-PHOSPHATE-PHOSPHOKETOLASE-RXN; KEGG R00761
Rhea entry RHEA:12196.
